yeast-GEM: Fatty acid ester pathway
Organism: Saccharomyces cerevisiae S288C
35 reactions and 26 genes.

1. alcohol acyltransferase (hexanoyl-CoA), EC 2.3.1.84
   ethanol + hexanoyl-CoA <=> CoA + 4 H+ + ethyl hexanoate  (mitochondrion)
   Genes: EHT1 [YBR177C] or EEB1 [YPL095C]
   Note: added for FA ester pathways (PR #190)

2. alcohol acyltransferase (octanoyl-CoA), EC 2.3.1.84
   ethanol + octanoyl-CoA <=> CoA + ethyl octanoate  (mitochondrion)
   Genes: EHT1 [YBR177C] or EEB1 [YPL095C]
   Note: added for FA ester pathways (PR #190)

3. alcohol acyltransferase (butyryl-CoA), EC 2.3.1.84
   ethanol + butanoyl-CoA <=> CoA + ethyl butanoate  (mitochondrion)
   Genes: EHT1 [YBR177C] or EEB1 [YPL095C]
   Note: added for FA ester pathways (PR #190)

4. alcohol acetyltransferase (hexanol), EC 2.3.1.84
   acetyl-CoA + hexanol <=> CoA + hexyl acetate  (mitochondrion)
   Genes: ATF2 [YGR177C] or ATF1 [YOR377W] or EAT1 [YGR015C]
   Note: added for FA ester pathways (PR #190)

5. alcohol acyltransferase (decanoyl-CoA), EC 2.3.1.84
   ethanol + decanoyl-CoA <=> CoA + ethyl decanoate  (mitochondrion)
   Genes: EHT1 [YBR177C] or EEB1 [YPL095C]
   Note: added for FA ester pathways (PR #190)

6. mitochondrial ethanol O-acetyltransferase, EC 2.3.1.268
   acetyl-CoA + ethanol => CoA + ethyl acetate  (mitochondrion)
   Genes: EAT1 [YGR015C]
   Note: added for FA ester pathways (PR #190)

7. pyruvate decarboxylase (aldedyde-forming), EC 4.1.1.1
   2-oxobutanoate + H+ => CO2 + propanal  (cytoplasm)
   Genes: PDC6 [YGR087C] or PDC1 [YLR044C] or PDC5 [YLR134W]
   Note: added for FA ester pathways (PR #190)

8. aldehyde dehydrogenase (1-propanol, NAD), EC 1.1.1.-, 1.1.1.1, 1.1.1.284
   H+ + NADH + propanal => NAD + propanol  (cytoplasm)
   Genes: ADH5 [YBR145W] or SFA1 [YDL168W] or ADH1 [YOL086C]
   Note: added for FA ester pathways (PR #190)

9. alcohol acetyltransferase (propanol), EC 2.3.1.84
   acetyl-CoA + propanol => CoA + propyl acetate  (cytoplasm)
   Genes: ATF2 [YGR177C] or ATF1 [YOR377W] or EAT1 [YGR015C]
   Note: added for FA ester pathways (PR #190)

10. aldehyde dehydrogenase (1-propanol, NADP), EC 1.1.1.-, 1.1.1.2
   H+ + NADPH + propanal => NADP(+) + propanol  (cytoplasm)
   Genes: ADH7 [YCR105W] or YPR1 [YDR368W] or ADH6 [YMR318C]
   Note: added for FA ester pathways (PR #190)

11. aldehyde dehydrogenase, EC 1.2.1.5
   H2O + NAD + propanal <=> H+ + NADH + propionate  (cytoplasm)
   Genes: ALD2 [YMR170C] or ALD3 [YMR169C] or ALD4 [YOR374W]
   Note: added for FA ester pathways (PR #190)

12. aldehyde dehydrogenase (1-propanol, NAD), EC 1.1.1.1
   H+ + NADH + propanal => NAD + propanol  (mitochondrion)
   Genes: ADH4 [YGL256W] or ADH3 [YMR083W]
   Note: added for FA ester pathways (PR #190)

13. 2-oxo acid decarboxylase, EC 4.1.1.1
   4-methylthio-2-oxobutanoate + H+ <=> CO2 + methional  (cytoplasm)
   Genes: ARO9 [YHR137W]
   Note: added for FA ester pathways (PR #190)

14. aldehyde dehydrogenase (methionol, NAD), EC 1.1.1.-, 1.1.1.1, 1.1.1.284
   H+ + NADH + methional => NAD + methionol  (cytoplasm)
   Genes: ADH5 [YBR145W] or SFA1 [YDL168W] or ADH1 [YOL086C]
   Note: added for FA ester pathways (PR #190)

15. alcohol acetyltransferase (methionol), EC 2.3.1.84
   acetyl-CoA + methionol => CoA + methionyl acetate  (cytoplasm)
   Genes: ATF2 [YGR177C] or ATF1 [YOR377W] or EAT1 [YGR015C]
   Note: added for FA ester pathways (PR #190)

16. aldehyde dehydrogenase (methionol, NADP), EC 1.1.1.-, 1.1.1.2
   H+ + NADPH + methional => NADP(+) + methionol  (cytoplasm)
   Genes: ADH7 [YCR105W] or YPR1 [YDR368W] or ADH6 [YMR318C]
   Note: added for FA ester pathways (PR #190)

17. aldehyde dehydrogenase (methionol, NAD), EC 1.1.1.1
   H+ + NADH + methional => NAD + methionol  (mitochondrion)
   Genes: ADH4 [YGL256W] or ADH3 [YMR083W]
   Note: added for FA ester pathways (PR #190)

18. pyruvate decarboxylase (hydroxy-phenyl), EC 4.1.1.1
   3-(4-hydroxyphenyl)pyruvate + H+ => CO2 + (4-hydroxyphenyl)acetaldehyde  (cytoplasm)
   Genes: PDC6 [YGR087C] or PDC1 [YLR044C] or PDC5 [YLR134W]
   Note: added for FA ester pathways (PR #190)

19. aldehyde dehydrogenase (tyrosol, NAD), EC 1.1.1.-, 1.1.1.1, 1.1.1.284
   H+ + NADH + (4-hydroxyphenyl)acetaldehyde => NAD + tyrosol  (cytoplasm)
   Genes: ADH5 [YBR145W] or SFA1 [YDL168W] or ADH1 [YOL086C]
   Note: added for FA ester pathways (PR #190)

20. alcohol acetyltransferase (tyrosol), EC 2.3.1.84
   acetyl-CoA + tyrosol => CoA + tyrosyl acetate  (cytoplasm)
   Genes: ATF2 [YGR177C] or ATF1 [YOR377W] or EAT1 [YGR015C]
   Note: added for FA ester pathways (PR #190)

21. aldehyde dehydrogenase (tyrosol, NADP), EC 1.1.1.-, 1.1.1.2
   H+ + NADPH + (4-hydroxyphenyl)acetaldehyde => NADP(+) + tyrosol  (cytoplasm)
   Genes: ADH7 [YCR105W] or YPR1 [YDR368W] or ADH6 [YMR318C]
   Note: added for FA ester pathways (PR #190)

22. aldehyde dehydrogenase (tyrosol, NAD), EC 1.1.1.1
   H+ + NADH + (4-hydroxyphenyl)acetaldehyde => NAD + tyrosol  (mitochondrion)
   Genes: ADH4 [YGL256W] or ADH3 [YMR083W]
   Note: added for FA ester pathways (PR #190)

23. short-chain-fatty-acid-CoA ligase (propionate), EC 6.2.1.3
   ATP + CoA + propionate <=> AMP + diphosphate + H+ + propionyl-CoA  (peroxisome)
   Genes: FAA1 [YOR317W] or FAA2 [YER015W] or FAA3 [YIL009W] or FAA4 [YMR246W]
   Note: added for FA ester pathways (PR #190)

24. alcohol acyltransferase (propionyl-CoA), EC 2.3.1.84
   ethanol + propionyl-CoA <=> CoA + ethyl propionate  (mitochondrion)
   Genes: EHT1 [YBR177C] or EEB1 [YPL095C]
   Note: added for FA ester pathways (PR #190)

25. diethyl-succinate esterase, c, EC 3.1.-.-
   2 H2O + diethyl succinate => 2 ethanol + 2 H+ + succinate  (cytoplasm)
   Genes: IAH1 [YOR126C]
   Note: Volatile esters and polyphosphate curation (PR #337)

26. ethyl-(2S)-lactate esterase, c, EC 3.1.-.-
   (S)-lactate + ethanol + H+ <=> H2O + ethyl (2S)-lactate  (cytoplasm)
   Genes: IAH1 [YOR126C]
   Note: Volatile esters and polyphosphate curation (PR #337)

27. ethyl-(2R)-lactate esterase, c, EC 3.1.-.-
   (R)-lactate + ethanol + H+ <=> H2O + ethyl (2R)-lactate  (cytoplasm)
   Genes: IAH1 [YOR126C]
   Note: Volatile esters and polyphosphate curation (PR #337)

28. ethyl-benzoate esterase, c, EC 3.1.-.-
   ethanol + H+ + Benzoate <=> H2O + ethyl benzoate  (cytoplasm)
   Genes: IAH1 [YOR126C]
   Note: Volatile esters and polyphosphate curation (PR #337)

29. ethyl-pyruvate esterase, c, EC 3.1.-.-
   ethanol + H+ + pyruvate <=> H2O + ethyl pyruvate  (cytoplasm)
   Genes: IAH1 [YOR126C]
   Note: Volatile esters and polyphosphate curation (PR #337)

30. ethyl-isobutyrate esterase, c, EC 3.1.-.-
   ethanol + H+ + isobutyrate <=> H2O + ethyl isobutyrate  (cytoplasm)
   Genes: IAH1 [YOR126C]
   Note: Volatile esters and polyphosphate curation (PR #337)

31. ethyl-2-methylbutyrate esterase, c, EC 3.1.-.-
   ethanol + H+ + 2-methylbutyrate <=> H2O + ethyl 2-methylbutyrate  (cytoplasm)
   Genes: IAH1 [YOR126C]
   Note: Volatile esters and polyphosphate curation (PR #337)

32. monoethyl-succinate esterase, c, EC 3.1.-.-
   H2O + monoethyl succinate => ethanol + H+ + succinate  (cytoplasm)
   Genes: IAH1 [YOR126C]
   Note: Volatile esters and polyphosphate curation (PR #337)

33. benzyl-acetate esterase, c, EC 3.1.-.-
   acetate + H+ + benzyl alcohol <=> H2O + benzyl acetate  (cytoplasm)
   Genes: IAH1 [YOR126C]
   Note: Volatile esters and polyphosphate curation (PR #337)

34. isobutyraldehyde dehydrogenase, c, EC 1.2.1.3
   H2O + isobutyraldehyde + NAD <=> 2 H+ + NADH + isobutyrate  (cytoplasm)
   Genes: ALD4 [YOR374W] or ALD6 [YPL061W]
   Note: Volatile esters and polyphosphate curation (PR #337)

35. 2-methylbutanal dehydrogenase, c, EC 1.2.1.3
   2-methylbutanal + H2O + NAD <=> 2 H+ + NADH + 2-methylbutyrate  (cytoplasm)
   Genes: ALD4 [YOR374W] or ALD6 [YPL061W]
   Note: Volatile esters and polyphosphate curation (PR #337)